EMSY
Organism: Homo sapiens

Complexes listed under this subunit:
CBX1 x4, EMSY [PDB; PDB:2fmm]
EMSY x2 [PDB; PDB:1uz3, PDB:1utu]
NIF-1-DBC1-EMSY complex: EMSY, CCAR2, ZNF335 [CORUM; PMID 19131338]